Organism: Homo sapiens
Type: enzyme
EC: 3.4.19.12
Location: Nucleus (Probable)
General function: Involved in ubiquitin thiolesterase activity
Specific function: Specifically deubiquitinates histone H2A, a specific tag for epigenetic transcriptional repression, thereby acting as a coactivator. Deubiquitination of histone H2A is a prerequisite for subsequent phosphorylation at 'Ser-10' of histone H3, and is required for chromosome segregation when cells enter into mitosis. Regulates Hox gene expression via histone H2A deubiquitination. Prefers nucleosomal substrates. Does not deubiquitinate histone H2B
Domains: UCH (PF00443), zf-UBP (PF02148)

## Associated metabolites
Water

## Gene Ontology
Function: cation binding; ubiquitin thiolesterase activity; thiolester hydrolase activity; catalytic activity; ion binding; metal ion binding; hydrolase activity, acting on ester bonds; binding; hydrolase activity; transition metal ion binding; zinc ion binding
Process: catabolic process; metabolic process; ubiquitin-dependent protein catabolic process; modification-dependent protein catabolic process; modification-dependent macromolecule catabolic process; cellular macromolecule catabolic process; macromolecule catabolic process

## References
PMID 14702039, PMID 15489334, PMID 18669648, PMID 19690332, PMID 15302935, PMID 19413330, PMID 10830953, PMID 10077596, PMID 11753566, PMID 17914355, PMID 18925961, PMID 17512543

Protein: Ubiquitin carboxyl-terminal hydrolase 16 (gene USP16, UniProt Q9Y5T5, HMDBP10110, locus 21q22.11); also called Deubiquitinating enzyme 16, Ubiquitin thiolesterase 16, Ubiquitin-processing protease UBP-M, Ubiquitin-specific-processing protease 16